Pathway: dUMP biosynthesis
Organism: Bordetella pertussis (strain Tohama I / ATCC BAA-589 / NCTC 13251)

Class: Pyrimidine metabolism

Sub-pathway: dUMP from dCTP (dUTP route)
Step 1 of 2: dCTP deaminase, gene dcd (BP0185), UniProt Q7W0F2, EC 3.5.4.13
  dCTP + H2O + H(+) = dUTP + NH4(+) [RHEA:22680]
  Evidence for the pathway: by sequence model
Step 2 of 2: Deoxyuridine 5'-triphosphate nucleotidohydrolase, gene dut (BP2578), UniProt Q7VVR1, EC 3.6.1.23
  dUTP + H2O = dUMP + diphosphate + H(+) [RHEA:10248]
  Cofactors: Mg(2+)
  Function: This enzyme is involved in nucleotide metabolism: it produces dUMP, the immediate precursor of thymidine nucleotides and it decreases the intracellular concentration of dUTP so that uracil cannot be incorporated into DNA.
  Evidence for the pathway: by sequence model
